# C1y-C2b:O2x-*:C1b+C1z-C1b+C2c; C1z-C2c:O2x-*:C1a+C1b+C1y-C1a+C1b+C2b
KEGG reaction class RC03133 (atom-type changes at the reaction centre, the different atoms and the matched atoms)

[Substrate-product pairs]
  3-Geranylgeranylindole / 10,11-Epoxy-3-geranylgeranylindole
  Aurachin B / Aurachin B epoxide

[Reactions]
  3-Geranylgeranylindole + Oxygen + NADPH + H+ <=> 10,11-Epoxy-3-geranylgeranylindole + NADP+ + H2O (R10350)
  Aurachin B + NADPH + H+ + Oxygen <=> Aurachin B epoxide + NADP+ + H2O (R12052)
  Aurachin B + NADH + H+ + Oxygen <=> Aurachin B epoxide + NAD+ + H2O (R12053)

[Pathways]
  Indole diterpene alkaloid biosynthesis (rn00403)
  Biosynthesis of various antibiotics (rn00998)
  Metabolic pathways (rn01100)
  Biosynthesis of secondary metabolites (rn01110)

[Orthologs]
  FAD dependent monooxygenase [EC:1.14.13.-] (K18386)
  aurachin B monooxygenase [EC:1.14.13.-] (K22801)
